TIF4631 (SGD:S000003394)
GO-CAM causal activity model. Organism: Saccharomyces cerevisiae S288C.

Annotated activities:
- TIF4631 has ATPase activator activity; input TIF1 [PMID 24080224]
- TIF4631 has RNA binding [PMID 12810920]
- TIF4631 has mRNA binding [PMID 23222640]
- TIF4631 acts in positive regulation of formation of translation preinitiation complex [PMID 30281017]
- TIF4631 acts in translational initiation [PMID 12810920]
- TIF4631 acts in ribosomal large subunit biogenesis [PMID 19806183]
- TIF4631 acts in cytoplasmic stress granule assembly (part of cellular response to glucose starvation) [PMID 18981231]
- TIF4631 has protein binding; input DED1 [PMID 21925384]
Other statements:
- TIF4631 (located in P-body) [PMID 23222640]
- TIF4631 (located in cytoplasm) [PMID 21925384]
- TIF4631 (located in cytoplasmic stress granule) [PMID 18981231]
- TIF4631 (located in cytoplasmic stress granule) [PMID 26777405]
- TIF4631 (located in mitochondrion) [PMID 16823961]
- TIF4631 (part of eukaryotic translation initiation factor 4F complex) [PMID 8336723]